Roles for Teneurins at diverse synapses
On the Teneurin track: a new synaptic organization molecule emerges. Timothy J. Mosca. Front Cell Neurosci. 2015;9:204. PMC4444827, Figure 2

Roles for Teneurins at diverse synapses. (A) Teneurin function at the Drosophila neuromuscular junction (NMJ). Ten-a in the presynaptic motoneuron and Ten-m in the postsynaptic muscle interact transsynaptically to organize the cytoskeleton and ensure active zone apposition with glutamate receptors (Mosca et al., ). (B) Teneurin function in the Drosophila CNS. Ten-a in presynaptic olfactory receptor axons interacts transsynaptically with Ten-m in postsynaptic projection neuron dendrites to organize the spectrin cytoskeleton and ensure proper active zone and acetylcholine receptor number (Mosca and Luo, ). It is unknown whether postsynaptic Ten-m also regulates cytoskeletal organization (question mark). (C) Two models of Teneurin function in hippocampal neurons. On the left, Teneurin-2 is a postsynaptic receptor for Latrophilin (Silva et al., ). The downstream mechanisms that ensure synaptic organization and function on both sides remain unknown (question marks). On the right, Ten-1 interacts with β-Dystroglycan (β-DG) to activate a MEK/ERK pathway resulting in cytoskeletal rearrangement (Chand et al., ). The source of Ten-1, is unknown; though hypothesized to be postsynaptic, it could also be presynaptic (question mark). (D) A potential model for Teneurin signaling with integrins at the Drosophila NMJ. Ten-m and αPS2 interact (Graner et al., ), and PGANT3 and PGANT35A regulate Ten-m and integrin levels, leading to normal synaptic function (Dani et al., ). Ten-m has a minor presynaptic role (Mosca et al., ), and could interact with αPS2 either in cis or trans; as such, both models are presented (question mark). It is currently unclear how these interactions enable cell adhesion, synaptic organization, and function.

Text mining of the figure suggests these Drosophila melanogaster genes: orn, Ten-a, Ten-m, pn, Pgant3, bdg
